autoinducer AI-2 biosynthesis I

Organisms with evidence: Escherichia coli str. K-12 substr. MG1655, Klebsiella pneumoniae, Helicobacter pylori 26695, Vibrio cholerae, Bacillus subtilis, Escherichia coli ATCC 25922, Porphyromonas gingivalis, Vibrio harveyi
Source: MetaCyc

Identifier: PWY-6153
Pathway class: Autoinducer Biosynthesis
Linked pathways: S-adenosyl-L-methionine -> S-adenosyl-L-methionine biosynthesis
Expected taxonomic range: Bacteria
Key reactions: S-ribosylhomocysteine lyase

Reactions in order:
1. S-adenosyl-L-methionine + a demethylated methyl donor => S-adenosyl-L-homocysteine + a methylated methyl donor + H+ (EC 2.1.1.-; RXN-7605)
   no enzyme is linked to this step in the database
2. S-adenosyl-L-homocysteine + H2O => S-ribosyl-L-homocysteine + adenine (EC 3.2.2.9; ADENOSYLHOMOCYSTEINE-NUCLEOSIDASE-RXN)
   enzyme: S-adenosylhomocysteine nucleosidase [Escherichia coli], encoded by mtn (b0159); inhibited by 5'-ethylthioadenosine (competitive), 5'-(methylsulfanyl)formycin, 5'-chloroformycin, S-formycinylhomocysteine, 5'-(methylsulfanyl)tubercidin, 5'-n-propylthioadenosine (competitive), formycin A, S-tubercidinylhomocysteine; located in cytosol
   enzyme: S-adenosylhomocysteine nucleosidase [Klebsiella pneumoniae], encoded by mtnN (Q9R4A1)
   enzyme: adenosylhomocysteine nucleosidase [Helicobacter pylori], encoded by mqnB (HP_0089)
   enzyme: S-adenosylhomocysteine nucleosidase [Vibrio cholerae], encoded by mtnN (VC_2379)
   enzyme: S-adenosylhomocysteine nucleosidase [Bacillus subtilis], encoded by mtnN (BSU27270)
   enzyme: S-adenosylhomocysteine nucleosidase [Escherichia coli ATCC 25922], encoded by mtnN (C3TPS2)
3. S-ribosyl-L-homocysteine => L-homocysteine + autoinducer 2 (EC 4.4.1.21; RIBOSYLHOMOCYSTEINASE-RXN)
   enzyme: S-ribosylhomocysteine lyase [Bacillus subtilis], encoded by luxS (BSU30670); cofactors: Fe2+
   enzyme: S-ribosylhomocysteine lyase [Porphyromonas gingivalis], encoded by luxS (PG_0498); cofactors: Fe2+
   enzyme: S-ribosylhomocysteine lyase [Escherichia coli], encoded by luxS (b2687); located in cytosol
   enzyme: S-ribosylhomocysteine lyase [Vibrio harveyi], encoded by luxS (B0LUE4); cofactors: Fe2+
   enzyme: S-ribosylhomocysteine lyase [Helicobacter pylori], encoded by luxS (HP_0105)
4. autoinducer 2 => (2R,4S)-2-methyl-2,4-dihydroxydihydrofuran-3-one (RXN-10015; spontaneous)
5. (2R,4S)-2-methyl-2,4-dihydroxydihydrofuran-3-one + H2O => (2R,4S)-2-methyl-2,3,3,4-tetrahydroxytetrahydrofuran (RXN-10017; spontaneous)

Genes (4): mtn, mtnN, mqnB, luxS
